SIRT3: as simple as it seems?
SIRT3: as simple as it seems?. David B. Lombard, et al. Gerontology. ;60(1):10.1159/000354382. PMC3875292, F2

AMPK is phosphorylated by LKB1 and CaMKKβ, and in turn activates PGC1α. Four possible mechanisms through which SIRT3 might impact this pathway are depicted here: (1) by deacetylating and activating LKB1, (2) by deacetylating and activating FOXO3A, a transcriptional activator of PGC1α, (3) by increasing the NAD+/NADH ratio, allowing for increased sirtuin activity which could function to activate AMPK and/or PGC1α through deacetylation, or (4) by promoting increased cytosolic calcium levels, thus promoting AMPK activity through CaMKKβ and PGC1α expression through CaMKIV.

Possible Mus musculus genes, matched automatically to the figure's text: ac, Sirt3, Sirt1, Iac
